EEF2: innate immunity interactions
Curated in InnateDB. Organism: Homo sapiens.

ADRB2 interacts with EEF2 (physical association). coimmunoprecipitation, epithelial cell, embryonic kidney cell line, PMID 23798571; affinity chromatography technology, PMID 23798571
Complex of 17 interactors (physical association). anti tag coimmunoprecipitation, epithelial cell, embryonic kidney cell line, PMID 21827211
EEF2 interacts with EEF2K (phosphorylation reaction). in-gel kinase assay, epidermal cell, oral cancer cell line, PMID 15024086
ISG15 interacts with EEF2 (physical association). affinity chromatography technology, PMID 16009940; unspecified method, epithelial cell, cervical cancer cell line, PMID 16009940
RNF2 interacts with EEF2 (physical association). anti bait coimmunoprecipitation, epithelial cell, prostate gland, PMID 24457600; affinity chromatography technology, PMID 24457600
Ubiquitination reaction involving EEF2 and UBB (ubiquitination reaction). ubiquitinase assay, T cell, T-lymphocyte cell line, PMID 24816145